Pathway figure: Normal versus abnormal gastric acid regulatory pathway
Paper: Beyond Type 1 Diabetes: Autoimmune Gastritis-Driven Multisystem Disease in Autoimmune Polyglandular Syndrome Type 3. Alexander Muacevic, et al. Cureus. 2026 Feb 28;18(2). PMC13036366, F3

Caption: The diagram compares the normal control of gastric acid secretion with the abnormal pathway seen in disease. In normal physiology, acid production is tightly regulated by vagal stimulation, gastrin release, histamine action, and somatostatin inhibition. In pathological states, this balance is disturbed due to excessive stimulation and impaired inhibitory feedback, leading to hypochlorhydria/achlorhydria.This schematic flowchart was created by the authors to illustrate the mechanism described in this study.Illustration created by the authors using Canva
